MNXR144850: Mannose-(inositol-P)2-ceramide, ceramide-2 (26C) phospholipase C

Reaction: mannose-(inositol-P)2-ceramide, ceramide-2 (26C), yeast-specific + 100 H2O = 100 Mannose inositol P 2 + 100 N-hexacosanoyl-(4R)-hydroxysphinganine
Not balanced or not checked.

The same reaction in each source database:
- ModelSEED rxn13350 (Mannose-(inositol-P)2-ceramide, ceramide-2 (26C) phospholipase C; MIP2C226PLC_SC): H2O + 0.01 mannose-(inositol-P)2-ceramide, ceramide-2 (26C), yeast-specific = H+ + Ceramide-2 Phytosphingosine:n-C26:0) + Mannose-(inositol-P)2
